# Taf4b (TATA-box binding protein associated factor 4b)

Organism: Mus musculus
Source: TRRUST v2
Content: regulatory links found by sentence-based text mining and checked by hand

Targets, direction not stated (3):
- Stra8 (stimulated by retinoic acid gene 8): PMID 15774719
- Zbtb16 (zinc finger and BTB domain containing 16): PMID 15774719
- Ret (ret proto-oncogene): PMID 15774719
